Organism: Homo sapiens
Source: CORUM
Cell line: Int 407 cells
Purification: coimmunoprecipitation; proximity ligation assay
Reference: PMID 21203429

Subunits (2):
- CYSLTR2 (cysteinyl leukotriene receptor 2): Cysteinyl leukotriene receptor 2
- CYSLTR1 (cysteinyl leukotriene receptor 1): Cysteinyl leukotriene receptor 1

Complex: CYSLTR1-CYSLTR2 complex
Leukotriene D4 (LTD4) belongs to the bioactive lipid group known as eicosanoids and has implications in pathological processes such as inflammation and cancer. Leukotriene D4 exerts its effects mainly through two different G-protein-coupled receptors, CysLT1 and CysLT2. Endogenous CysLT1R formed heterodimers with its counter-receptor CysLT(2)R under basal conditions. LTD4 triggers reduced dimerization of CysLTRs in intestinal epithelial cells. This effect was dependent upon a parallel LTD4-induced increase in CysLT1R tyrosine phosphorylation. The data suggests that upon ligand activation, CysLT1R is tyrosine-phosphorylated and released from heterodimers with CysLT2R and, subsequently, internalizes from the plasma membrane to the nuclear membrane in a clathrin-, arrestin-3-, and Rab-5-dependent manner, thus, enabling Erk1/2 signaling and downstream transcription of the COX-2 gene (PMID: 21203429).
Functions: G protein-coupled receptor signaling pathway
Disease: The high affinity LTD4 receptor CysLT1R exhibits tumor-promoting properties by triggering cell proliferation, survival, and migration in intestinal epithelial cells. In addition, increased expression and nuclear localization of CysLT1R correlates with a poorer prognosis for patients with colon cancer (PMID: 21203429).
